Organism: Arabidopsis thaliana
Source: PlantGSEA

Genes (12):
CAT1, CAT2, CAT3, SAG12, WRKY13, WRKY18, WRKY22, WRKY29, WRKY42, WRKY58, WRKY6, WRKY62

Confirmed target genes of transcription factor: AtWRKY53

Set: ATWRKY53_CONFIRMED
Confirmed target genes of transcription factor: AtWRKY53 according to Yilmaz et al: AGRIS: the Arabidopsis Gene Regulatory Information Server, an update. Nucleic acids research 2011, 39(Database issue):D1118-1122
Authors: Xijin Ge
Collection: TF
